DUMP biosynthesis in Xylella fastidiosa (strain 9a5c)

Class: Pyrimidine metabolism

Sub-pathway: dUMP from dCTP (dUTP route)
Step 1 of 2: dCTP deaminase, gene dcd (XF_0762), UniProt Q9PFB6, EC 3.5.4.13
  dCTP + H2O + H(+) = dUTP + NH4(+) [RHEA:22680]
  Evidence for the pathway: by sequence model
Step 2 of 2: Deoxyuridine 5'-triphosphate nucleotidohydrolase, gene dut (XF_0150), UniProt Q9PGZ6, EC 3.6.1.23
  dUTP + H2O = dUMP + diphosphate + H(+) [RHEA:10248]
  Cofactors: Mg(2+)
  Function: This enzyme is involved in nucleotide metabolism: it produces dUMP, the immediate precursor of thymidine nucleotides and it decreases the intracellular concentration of dUTP so that uracil cannot be incorporated into DNA.
  Evidence for the pathway: by sequence model
